Caption: (a) Cutaneous melanin synthesis occurs in the skin, with epidermal melanocytes utilizing tyrosine pathways to deliver melanin-filled melanosomes to keratinocytes, with increasing levels of melanin deposited at more apical layers to maximize protection from UV radiation. This transferred melanin forms a protective shield around the keratinocytes’ nuclei to prevent DNA damage. Similarly, bulb melanocytes release melanosomes within the hair follicle, determining hair coloration [11]. (b) Conversely, melanocytes do not exist in the brain, with neuromelanin synthesized instead within neurons (typically catecholamine neurons of the substantia nigra or locus coeruleus) through dopaminergic pathways. This neuromelanin is thought to play an important role in iron chelation and protection from reactive oxygen species (ROS) damage. Dysregulation of neuromelanin function and associated neurodegeneration is considered crucial to the development of progressive disorders, including Parkinson’s Disease (PD). Created in BioRender. Hatch, K. (2025) https://BioRender.com/lx9p6qb (accessed on 15 November 2025)
Paper: Melanin and Neuromelanin in Humans: Insights Across Health, Aging, Diseases, and Unexpected Aspects of Fungal Melanogenesis. Kathleen Hatch, et al. Biomolecules. 2026 Jan;16(1). PMC12838655, F1
Pathway figure: Melanin and Neuromelanin in Humans: Insights Across Health, Aging, Diseases, and Unexpected Aspects of Fungal Melanogenesis
